2,2'-disulfonyl azobenzene (cpd24117) in ModelSEED biochemistry

formula C12H8N2O6S2, charge -2, mass 342.0; SMILES O=S(=O)([O-])c1ccccc1N=Nc1ccccc1S(=O)(=O)[O-]; InChIKey APPAXLRBULXMAH-UHFFFAOYSA-L

MetaCyc CPD-13992

Formed in:
- H2O2 + Reactive Blue 5 => 4 H+ + Phthalate + 2,2'-disulfonyl azobenzene + 3-[(4-amino-6-chloro-1,3,5-triazin-2-yl)amino]benzenesulfonate (rxn22164, EC 1.11.1.19)
- 2 H2O2 + Reactive Blue 5 => 2 H2O + 2 H+ + Phthalate + 2,2'-disulfonyl azobenzene + 3-[(4-amino-6-chloro-1,3,5-triazin-2-yl)amino]benzenesulfonate (rxn46508, EC 1.11.1.19)